Pathway figure: Proposed schema of effect of ALDH2 on the LPS-induced septic AKI, involving the inhibition of ALDH2 activity, promotion of ROS and 4-HNE generation, upregulation of MAPK pathway, and resulting in renal cell apoptosis
Paper: Aldehyde Dehydrogenase 2 Ameliorates LPS-Induced Acute Kidney Injury through Detoxification of 4-HNE and Suppression of the MAPK Pathway. Jifu Jin, et al. J Immunol Res. 2023;2023(NA). PMC10101750, F7
